Signalling family: ADIPONECTIN signalling
Organism: Homo sapiens
Source: CellChatDB v2

Ligand -> receptor pairs (+ joins subunits):
ADIPOQ -> ADIPOR1 (secreted signaling; PMID 21284979)
ADIPOQ -> ADIPOR2 (secreted signaling; PMID 21284979)

Ligand-side genes: ADIPOQ (Adiponectin)
Receptor genes: ADIPOR1 (Adiponectin receptor protein 1); ADIPOR2 (Adiponectin receptor protein 2)